Pathway figure: Zebrafish models of inflammation in hematopoietic development and disease
Paper: Zebrafish models of inflammation in hematopoietic development and disease. Sarada Ketharnathan, et al. Front Cell Dev Biol. 2022;10:955658. PMC9340492, F1
Candidate Danio rerio genes, from OCR of the figure and alias matching: il6, tnfa, il1b, kdrl, fli1, tbk1, runx1, uba1, jak1, irf9, syk, lyn
Candidate Homo sapiens genes, from OCR of the figure and alias matching: IL6, IL1B, IFNG, FLI1, TBK1, RUNX1, GATA2, UBA1, JAK1, IRF9, JAK2, SYK, LYN
Candidate Mus musculus genes, from OCR of the figure and alias matching: Il6, Il1b, Ifng, Fli1, Tbk1, Runx1, Gata2, Uba1, Jak1, Sta, Irf9, Jak2, Syk, Lyn

Caption: Selected inflammatory pathways affecting hematopoiesis studied in zebrafish. (A) Inflammatory influences driving the emergence of hematopoietic stem cells (HSC). Proinflammatory cytokines such as Il1b, Il6, Ifn-γ, and Tnf secreted by neutrophils and macrophages can induce a hemogenic cell fate (runx1+; gata2+) in the vascular endothelium (kdrl+; fli1+). Endogenous innate immune signaling from R-loops, repetitive element transcripts, inflammasomes, and others can promote HSC emergence via NF-kappaB and IFN signaling pathways, as well as several others. (B) Proinflammatory cytokine and IFN signaling pathways. Pattern-recognition receptors such as TLR induce complex signaling pathways involving NFkB and TBK1 resulting in IRF3 and IRF7 activation. IRF3/7 are also regulated by ubiquitination factors such as UBA1. IRF3/7 then induce IFN genes and IFN-stimulated genes (ISGs). IFNs then bind their receptors, activating the JAK-STAT pathway that induces additional ISGs more potently. JAK1/2 mutations can result in ligand-independent activation of the JAK-STAT pathway. Mutations of other negative regulatory factors such as SHP2 can stimulate signaling from multiple receptors such as GCSF-R by enhancing the activity of receptor-associated kinases such as Lyn and SYK.
